Dhx29 (MGI:MGI:2145374)
Organism: Mus musculus
Type: Gene Ontology causal activity model

Other statements:
- Dhx29 (located in mitochondrion) [high throughput direct assay: PMID 18614015]